MNXR155775: 1 4 Diguanidinobutane transport via ABC system periplasm

Reaction: 1 4 Diguanidinobutane (MNXM1092860) [side 1] + H(+) (MNXM1) [side 1] + ADP (MNXM40333) [side 1] + phosphate (MNXM9) [side 1] = 1 4 Diguanidinobutane (MNXM1092860) [side 2] + ATP (MNXM3) [side 1] + H2O (WATER) [side 1]
Mass and charge balanced. Transport between compartments.
Compounds:
- 1 4 Diguanidinobutane (MNXM1092860; biggM:dgudbutn)
- H(+) (MNXM1; mnx:PROTON), H, charge 1, SMILES [H+]
- ADP (MNXM40333; chebi:456216), C10H12N5O10P2, charge -3, SMILES NC1=NC=NC2=C1N=CN2[C@@H]1O[C@H](COP(=O)([O-])OP(=O)([O-])[O-])[C@@H](O)[C@H]1O
- phosphate (MNXM9; chebi:43474), HO4P, charge -2, SMILES [H]OP(=O)([O-])[O-]
- ATP (MNXM3; chebi:30616), C10H12N5O13P3, charge -4, SMILES NC1=NC=NC2=C1N=CN2[C@@H]1O[C@H](COP(=O)([O-])OP(=O)([O-])OP(=O)([O-])[O-])[C@@H](O)[C@H]1O
- H2O (WATER; mnx:WATER), H2O, charge 0, SMILES [H]O[H]

The same reaction in each source database:
- BiGG DGUDBUTNabcpp (1 4 Diguanidinobutane transport via ABC system periplasm): ADP C10H12N5O10P2 [cytosol] + H+ [cytosol] + Phosphate [cytosol] + 1 4 Diguanidinobutane [cytosol] = ATP C10H12N5O13P3 [cytosol] + H2O H2O [cytosol] + 1 4 Diguanidinobutane [periplasm]
